Caption: N metabolism pathway in B balsamifera leaves grown under different N regimes. The known enzyme names are shown in blue, and the unknown names are shown in red. FOM, Formamidase-like; CAN/CAH, Carbonic anhydrase. Each column represents a different N treatment (from left to right: CK, N1 and N2), as shown in the upper left corner. The average gene intensity is a key color scale according to the scale in the upper left corner. Red represents upregulation, whereas green represents downregulation
Paper: Integrated physiological and transcriptomic analysis uncovers the mechanism of moderate nitrogen application on promoting the growth and (-)-borneol accumulation of Blumea balsamifera
. Yuan Yuan, et al. Front Plant Sci. 2024;15(NA). PMC11825785, F5
Pathway figure: N metabolism pathway in B balsamifera leaves grown under different N regimes
